A compound

Properties
- Formula: (C5H4NOS)2. Zn
- Exact mass: 315.9319
- Mol weight: 317.70

The compound described above: Pyrithione zinc
KEGG compound C13427
Also called: Zinc pyrithione

Comment
- Same as: D01938

Cross-references
- CAS: 13463-41-7
- PubChem: 586169
- ChEBI: 32076
- NIKKAJI: J10.212A
